Organism: Shewanella baltica (strain OS155 / ATCC BAA-1091)

Sub-pathway: dTMP from thymine
Step 1 of 2: Thymidine phosphorylase, gene deoA (Sbal_3226), UniProt A3D7J3, EC 2.4.2.4
  thymidine + phosphate = 2-deoxy-alpha-D-ribose 1-phosphate + thymine [RHEA:16037]
  Evidence for the pathway: by sequence model

Pathway: dTMP biosynthesis via salvage pathway (pyrimidine metabolism) in Shewanella baltica (strain OS155 / ATCC BAA-1091).
